# Arachidonate 12-lipoxygenase, 12R-type (ALOX12B, UniProt O75342)

Organism: Homo sapiens
Cofactors: Fe3+
EC: 1.13.11.-

## Function
Converts arachidonic acid to 12R- hydroperoxyeicosatetraenoic acid (12R-HPETE)

## Reactions catalysed
Arachidonic acid + Oxygen => 12(R)-HPETE